2,2',3',4,4',5-hexachlorobiphenyl (part 7 of 17)
Mus musculus, Comparative Toxicogenomics Database, MeSH C029790

- [2,4,4'-trichlorobiphenyl co-treated with 2,5,2',5'-tetrachlorobiphenyl co-treated with 2,4,5,2',5'-pentachlorobiphenyl co-treated with 2,2',3',4,4',5-hexachlorobiphenyl co-treated with 2,4,5,2',4',5'-hexachlorobiphenyl co-treated with PCB 180] results in decreased expression of GPX4 mRNA (PMID 25510870)
- [2,4,4'-trichlorobiphenyl co-treated with 2,5,2',5'-tetrachlorobiphenyl co-treated with 2,4,5,2',5'-pentachlorobiphenyl co-treated with 2,2',3',4,4',5-hexachlorobiphenyl co-treated with 2,4,5,2',4',5'-hexachlorobiphenyl co-treated with PCB 180] results in decreased expression of GPX6 mRNA (PMID 25510870)
- [2,4,4'-trichlorobiphenyl co-treated with 2,5,2',5'-tetrachlorobiphenyl co-treated with 2,4,5,2',5'-pentachlorobiphenyl co-treated with 2,2',3',4,4',5-hexachlorobiphenyl co-treated with 2,4,5,2',4',5'-hexachlorobiphenyl co-treated with PCB 180] results in decreased expression of GRAMD2A mRNA (PMID 25510870)
- [2,4,4'-trichlorobiphenyl co-treated with 2,5,2',5'-tetrachlorobiphenyl co-treated with 2,4,5,2',5'-pentachlorobiphenyl co-treated with 2,2',3',4,4',5-hexachlorobiphenyl co-treated with 2,4,5,2',4',5'-hexachlorobiphenyl co-treated with PCB 180] results in increased expression of GRAP2 mRNA (PMID 25510870)
- [2,4,4'-trichlorobiphenyl co-treated with 2,5,2',5'-tetrachlorobiphenyl co-treated with 2,4,5,2',5'-pentachlorobiphenyl co-treated with 2,2',3',4,4',5-hexachlorobiphenyl co-treated with 2,4,5,2',4',5'-hexachlorobiphenyl co-treated with PCB 180] results in increased expression of GREB1 mRNA (PMID 25510870)
- [2,4,4'-trichlorobiphenyl co-treated with 2,5,2',5'-tetrachlorobiphenyl co-treated with 2,4,5,2',5'-pentachlorobiphenyl co-treated with 2,2',3',4,4',5-hexachlorobiphenyl co-treated with 2,4,5,2',4',5'-hexachlorobiphenyl co-treated with PCB 180] results in decreased expression of GRIN2A mRNA (PMID 25510870)
- [2,4,4'-trichlorobiphenyl co-treated with 2,5,2',5'-tetrachlorobiphenyl co-treated with 2,4,5,2',5'-pentachlorobiphenyl co-treated with 2,2',3',4,4',5-hexachlorobiphenyl co-treated with 2,4,5,2',4',5'-hexachlorobiphenyl co-treated with PCB 180] results in increased expression of GRIN2B mRNA (PMID 25510870)
- [2,4,4'-trichlorobiphenyl co-treated with 2,5,2',5'-tetrachlorobiphenyl co-treated with 2,4,5,2',5'-pentachlorobiphenyl co-treated with 2,2',3',4,4',5-hexachlorobiphenyl co-treated with 2,4,5,2',4',5'-hexachlorobiphenyl co-treated with PCB 180] results in decreased expression of GRIN2C mRNA (PMID 25510870)
- [2,4,4'-trichlorobiphenyl co-treated with 2,5,2',5'-tetrachlorobiphenyl co-treated with 2,4,5,2',5'-pentachlorobiphenyl co-treated with 2,2',3',4,4',5-hexachlorobiphenyl co-treated with 2,4,5,2',4',5'-hexachlorobiphenyl co-treated with PCB 180] results in increased expression of GRK3 mRNA (PMID 25510870)
- [2,4,4'-trichlorobiphenyl co-treated with 2,5,2',5'-tetrachlorobiphenyl co-treated with 2,4,5,2',5'-pentachlorobiphenyl co-treated with 2,2',3',4,4',5-hexachlorobiphenyl co-treated with 2,4,5,2',4',5'-hexachlorobiphenyl co-treated with PCB 180] results in decreased expression of GRM5 mRNA (PMID 25510870)
- [2,4,4'-trichlorobiphenyl co-treated with 2,5,2',5'-tetrachlorobiphenyl co-treated with 2,4,5,2',5'-pentachlorobiphenyl co-treated with 2,2',3',4,4',5-hexachlorobiphenyl co-treated with 2,4,5,2',4',5'-hexachlorobiphenyl co-treated with PCB 180] results in increased expression of GSDMA2 mRNA (PMID 25510870)
- [2,4,4'-trichlorobiphenyl co-treated with 2,5,2',5'-tetrachlorobiphenyl co-treated with 2,4,5,2',5'-pentachlorobiphenyl co-treated with 2,2',3',4,4',5-hexachlorobiphenyl co-treated with 2,4,5,2',4',5'-hexachlorobiphenyl co-treated with PCB 180] results in decreased expression of GSTA4 mRNA (PMID 25510870)
- [2,4,4'-trichlorobiphenyl co-treated with 2,5,2',5'-tetrachlorobiphenyl co-treated with 2,4,5,2',5'-pentachlorobiphenyl co-treated with 2,2',3',4,4',5-hexachlorobiphenyl co-treated with 2,4,5,2',4',5'-hexachlorobiphenyl co-treated with PCB 180] results in decreased expression of GSTT2 mRNA (PMID 25510870)
- [2,4,4'-trichlorobiphenyl co-treated with 2,5,2',5'-tetrachlorobiphenyl co-treated with 2,4,5,2',5'-pentachlorobiphenyl co-treated with 2,2',3',4,4',5-hexachlorobiphenyl co-treated with 2,4,5,2',4',5'-hexachlorobiphenyl co-treated with PCB 180] results in decreased expression of GTF2A1 mRNA (PMID 25510870)
- [2,4,4'-trichlorobiphenyl co-treated with 2,5,2',5'-tetrachlorobiphenyl co-treated with 2,4,5,2',5'-pentachlorobiphenyl co-treated with 2,2',3',4,4',5-hexachlorobiphenyl co-treated with 2,4,5,2',4',5'-hexachlorobiphenyl co-treated with PCB 180] results in increased expression of GTSE1 mRNA (PMID 25510870)
- [2,4,4'-trichlorobiphenyl co-treated with 2,5,2',5'-tetrachlorobiphenyl co-treated with 2,4,5,2',5'-pentachlorobiphenyl co-treated with 2,2',3',4,4',5-hexachlorobiphenyl co-treated with 2,4,5,2',4',5'-hexachlorobiphenyl co-treated with PCB 180] results in decreased expression of GUCA1A mRNA (PMID 25510870)
- [2,4,4'-trichlorobiphenyl co-treated with 2,5,2',5'-tetrachlorobiphenyl co-treated with 2,4,5,2',5'-pentachlorobiphenyl co-treated with 2,2',3',4,4',5-hexachlorobiphenyl co-treated with 2,4,5,2',4',5'-hexachlorobiphenyl co-treated with PCB 180] results in increased expression of GVIN1 mRNA (PMID 25510870)
- [2,4,4'-trichlorobiphenyl co-treated with 2,5,2',5'-tetrachlorobiphenyl co-treated with 2,4,5,2',5'-pentachlorobiphenyl co-treated with 2,2',3',4,4',5-hexachlorobiphenyl co-treated with 2,4,5,2',4',5'-hexachlorobiphenyl co-treated with PCB 180] results in decreased expression of H2-AA mRNA (PMID 25510870)
- [2,4,4'-trichlorobiphenyl co-treated with 2,5,2',5'-tetrachlorobiphenyl co-treated with 2,4,5,2',5'-pentachlorobiphenyl co-treated with 2,2',3',4,4',5-hexachlorobiphenyl co-treated with 2,4,5,2',4',5'-hexachlorobiphenyl co-treated with PCB 180] results in decreased expression of H2AC19 mRNA (PMID 25510870)
- [2,4,4'-trichlorobiphenyl co-treated with 2,5,2',5'-tetrachlorobiphenyl co-treated with 2,4,5,2',5'-pentachlorobiphenyl co-treated with 2,2',3',4,4',5-hexachlorobiphenyl co-treated with 2,4,5,2',4',5'-hexachlorobiphenyl co-treated with PCB 180] results in decreased expression of H2AC21 mRNA (PMID 25510870)
- [2,4,4'-trichlorobiphenyl co-treated with 2,5,2',5'-tetrachlorobiphenyl co-treated with 2,4,5,2',5'-pentachlorobiphenyl co-treated with 2,2',3',4,4',5-hexachlorobiphenyl co-treated with 2,4,5,2',4',5'-hexachlorobiphenyl co-treated with PCB 180] results in decreased expression of H2-DMB1 mRNA (PMID 25510870)
- [2,4,4'-trichlorobiphenyl co-treated with 2,5,2',5'-tetrachlorobiphenyl co-treated with 2,4,5,2',5'-pentachlorobiphenyl co-treated with 2,2',3',4,4',5-hexachlorobiphenyl co-treated with 2,4,5,2',4',5'-hexachlorobiphenyl co-treated with PCB 180] results in increased expression of H2-EB2 mRNA (PMID 25510870)
- [2,4,4'-trichlorobiphenyl co-treated with 2,5,2',5'-tetrachlorobiphenyl co-treated with 2,4,5,2',5'-pentachlorobiphenyl co-treated with 2,2',3',4,4',5-hexachlorobiphenyl co-treated with 2,4,5,2',4',5'-hexachlorobiphenyl co-treated with PCB 180] results in increased expression of H2-M5 mRNA (PMID 25510870)
- [2,4,4'-trichlorobiphenyl co-treated with 2,5,2',5'-tetrachlorobiphenyl co-treated with 2,4,5,2',5'-pentachlorobiphenyl co-treated with 2,2',3',4,4',5-hexachlorobiphenyl co-treated with 2,4,5,2',4',5'-hexachlorobiphenyl co-treated with PCB 180] results in decreased expression of H2-OB mRNA (PMID 25510870)
- [2,4,4'-trichlorobiphenyl co-treated with 2,5,2',5'-tetrachlorobiphenyl co-treated with 2,4,5,2',5'-pentachlorobiphenyl co-treated with 2,2',3',4,4',5-hexachlorobiphenyl co-treated with 2,4,5,2',4',5'-hexachlorobiphenyl co-treated with PCB 180] results in decreased expression of H2-Q10 mRNA (PMID 25510870)
- [2,4,4'-trichlorobiphenyl co-treated with 2,5,2',5'-tetrachlorobiphenyl co-treated with 2,4,5,2',5'-pentachlorobiphenyl co-treated with 2,2',3',4,4',5-hexachlorobiphenyl co-treated with 2,4,5,2',4',5'-hexachlorobiphenyl co-treated with PCB 180] results in increased expression of H3C1 mRNA (PMID 25510870)
- [2,4,4'-trichlorobiphenyl co-treated with 2,5,2',5'-tetrachlorobiphenyl co-treated with 2,4,5,2',5'-pentachlorobiphenyl co-treated with 2,2',3',4,4',5-hexachlorobiphenyl co-treated with 2,4,5,2',4',5'-hexachlorobiphenyl co-treated with PCB 180] results in decreased expression of H4C9 mRNA (PMID 25510870)
- [2,4,4'-trichlorobiphenyl co-treated with 2,5,2',5'-tetrachlorobiphenyl co-treated with 2,4,5,2',5'-pentachlorobiphenyl co-treated with 2,2',3',4,4',5-hexachlorobiphenyl co-treated with 2,4,5,2',4',5'-hexachlorobiphenyl co-treated with PCB 180] results in increased expression of HAS2 mRNA (PMID 25510870)
- [2,4,4'-trichlorobiphenyl co-treated with 2,5,2',5'-tetrachlorobiphenyl co-treated with 2,4,5,2',5'-pentachlorobiphenyl co-treated with 2,2',3',4,4',5-hexachlorobiphenyl co-treated with 2,4,5,2',4',5'-hexachlorobiphenyl co-treated with PCB 180] results in increased expression of HASPIN mRNA (PMID 25510870)
- [2,4,4'-trichlorobiphenyl co-treated with 2,5,2',5'-tetrachlorobiphenyl co-treated with 2,4,5,2',5'-pentachlorobiphenyl co-treated with 2,2',3',4,4',5-hexachlorobiphenyl co-treated with 2,4,5,2',4',5'-hexachlorobiphenyl co-treated with PCB 180] results in increased expression of HCFC1 mRNA (PMID 25510870)
- [2,4,4'-trichlorobiphenyl co-treated with 2,5,2',5'-tetrachlorobiphenyl co-treated with 2,4,5,2',5'-pentachlorobiphenyl co-treated with 2,2',3',4,4',5-hexachlorobiphenyl co-treated with 2,4,5,2',4',5'-hexachlorobiphenyl co-treated with PCB 180] results in increased expression of HCN3 mRNA (PMID 25510870)
- [2,4,4'-trichlorobiphenyl co-treated with 2,5,2',5'-tetrachlorobiphenyl co-treated with 2,4,5,2',5'-pentachlorobiphenyl co-treated with 2,2',3',4,4',5-hexachlorobiphenyl co-treated with 2,4,5,2',4',5'-hexachlorobiphenyl co-treated with PCB 180] results in decreased expression of HCRTR1 mRNA (PMID 25510870)
- [2,4,4'-trichlorobiphenyl co-treated with 2,5,2',5'-tetrachlorobiphenyl co-treated with 2,4,5,2',5'-pentachlorobiphenyl co-treated with 2,2',3',4,4',5-hexachlorobiphenyl co-treated with 2,4,5,2',4',5'-hexachlorobiphenyl co-treated with PCB 180] results in decreased expression of HDHD2 mRNA (PMID 25510870)
- [2,4,4'-trichlorobiphenyl co-treated with 2,5,2',5'-tetrachlorobiphenyl co-treated with 2,4,5,2',5'-pentachlorobiphenyl co-treated with 2,2',3',4,4',5-hexachlorobiphenyl co-treated with 2,4,5,2',4',5'-hexachlorobiphenyl co-treated with PCB 180] results in decreased expression of HDHD3 mRNA (PMID 25510870)
- [2,4,4'-trichlorobiphenyl co-treated with 2,5,2',5'-tetrachlorobiphenyl co-treated with 2,4,5,2',5'-pentachlorobiphenyl co-treated with 2,2',3',4,4',5-hexachlorobiphenyl co-treated with 2,4,5,2',4',5'-hexachlorobiphenyl co-treated with PCB 180] results in increased expression of HELZ2 mRNA (PMID 25510870)
- [2,4,4'-trichlorobiphenyl co-treated with 2,5,2',5'-tetrachlorobiphenyl co-treated with 2,4,5,2',5'-pentachlorobiphenyl co-treated with 2,2',3',4,4',5-hexachlorobiphenyl co-treated with 2,4,5,2',4',5'-hexachlorobiphenyl co-treated with PCB 180] results in decreased expression of HES3 mRNA (PMID 25510870)
- [2,4,4'-trichlorobiphenyl co-treated with 2,5,2',5'-tetrachlorobiphenyl co-treated with 2,4,5,2',5'-pentachlorobiphenyl co-treated with 2,2',3',4,4',5-hexachlorobiphenyl co-treated with 2,4,5,2',4',5'-hexachlorobiphenyl co-treated with PCB 180] results in decreased expression of HINT2 mRNA (PMID 25510870)
- [2,4,4'-trichlorobiphenyl co-treated with 2,5,2',5'-tetrachlorobiphenyl co-treated with 2,4,5,2',5'-pentachlorobiphenyl co-treated with 2,2',3',4,4',5-hexachlorobiphenyl co-treated with 2,4,5,2',4',5'-hexachlorobiphenyl co-treated with PCB 180] results in increased expression of HIRIP3 mRNA (PMID 25510870)
- [2,4,4'-trichlorobiphenyl co-treated with 2,5,2',5'-tetrachlorobiphenyl co-treated with 2,4,5,2',5'-pentachlorobiphenyl co-treated with 2,2',3',4,4',5-hexachlorobiphenyl co-treated with 2,4,5,2',4',5'-hexachlorobiphenyl co-treated with PCB 180] results in increased expression of HIVEP1 mRNA (PMID 25510870)
- [2,4,4'-trichlorobiphenyl co-treated with 2,5,2',5'-tetrachlorobiphenyl co-treated with 2,4,5,2',5'-pentachlorobiphenyl co-treated with 2,2',3',4,4',5-hexachlorobiphenyl co-treated with 2,4,5,2',4',5'-hexachlorobiphenyl co-treated with PCB 180] results in increased expression of HJURP mRNA (PMID 25510870)
- [2,4,4'-trichlorobiphenyl co-treated with 2,5,2',5'-tetrachlorobiphenyl co-treated with 2,4,5,2',5'-pentachlorobiphenyl co-treated with 2,2',3',4,4',5-hexachlorobiphenyl co-treated with 2,4,5,2',4',5'-hexachlorobiphenyl co-treated with PCB 180] results in decreased expression of HJV mRNA (PMID 25510870)
- [2,4,4'-trichlorobiphenyl co-treated with 2,5,2',5'-tetrachlorobiphenyl co-treated with 2,4,5,2',5'-pentachlorobiphenyl co-treated with 2,2',3',4,4',5-hexachlorobiphenyl co-treated with 2,4,5,2',4',5'-hexachlorobiphenyl co-treated with PCB 180] results in decreased expression of HMGA1 mRNA (PMID 25510870)
- [2,4,4'-trichlorobiphenyl co-treated with 2,5,2',5'-tetrachlorobiphenyl co-treated with 2,4,5,2',5'-pentachlorobiphenyl co-treated with 2,2',3',4,4',5-hexachlorobiphenyl co-treated with 2,4,5,2',4',5'-hexachlorobiphenyl co-treated with PCB 180] results in increased expression of HMGB2 mRNA (PMID 25510870)
- [2,4,4'-trichlorobiphenyl co-treated with 2,5,2',5'-tetrachlorobiphenyl co-treated with 2,4,5,2',5'-pentachlorobiphenyl co-treated with 2,2',3',4,4',5-hexachlorobiphenyl co-treated with 2,4,5,2',4',5'-hexachlorobiphenyl co-treated with PCB 180] results in increased expression of HMGB3 mRNA (PMID 25510870)
- [2,4,4'-trichlorobiphenyl co-treated with 2,5,2',5'-tetrachlorobiphenyl co-treated with 2,4,5,2',5'-pentachlorobiphenyl co-treated with 2,2',3',4,4',5-hexachlorobiphenyl co-treated with 2,4,5,2',4',5'-hexachlorobiphenyl co-treated with PCB 180] results in increased expression of HMMR mRNA (PMID 25510870)
- [2,4,4'-trichlorobiphenyl co-treated with 2,5,2',5'-tetrachlorobiphenyl co-treated with 2,4,5,2',5'-pentachlorobiphenyl co-treated with 2,2',3',4,4',5-hexachlorobiphenyl co-treated with 2,4,5,2',4',5'-hexachlorobiphenyl co-treated with PCB 180] results in decreased expression of HNF1A mRNA (PMID 25510870)
- [2,4,4'-trichlorobiphenyl co-treated with 2,5,2',5'-tetrachlorobiphenyl co-treated with 2,4,5,2',5'-pentachlorobiphenyl co-treated with 2,2',3',4,4',5-hexachlorobiphenyl co-treated with 2,4,5,2',4',5'-hexachlorobiphenyl co-treated with PCB 180] results in decreased expression of HNF4G mRNA (PMID 25510870)
- [2,4,4'-trichlorobiphenyl co-treated with 2,5,2',5'-tetrachlorobiphenyl co-treated with 2,4,5,2',5'-pentachlorobiphenyl co-treated with 2,2',3',4,4',5-hexachlorobiphenyl co-treated with 2,4,5,2',4',5'-hexachlorobiphenyl co-treated with PCB 180] results in increased expression of HNRNPDL mRNA (PMID 25510870)
- [2,4,4'-trichlorobiphenyl co-treated with 2,5,2',5'-tetrachlorobiphenyl co-treated with 2,4,5,2',5'-pentachlorobiphenyl co-treated with 2,2',3',4,4',5-hexachlorobiphenyl co-treated with 2,4,5,2',4',5'-hexachlorobiphenyl co-treated with PCB 180] results in decreased expression of HOXA11OS mRNA (PMID 25510870)
- [2,4,4'-trichlorobiphenyl co-treated with 2,5,2',5'-tetrachlorobiphenyl co-treated with 2,4,5,2',5'-pentachlorobiphenyl co-treated with 2,2',3',4,4',5-hexachlorobiphenyl co-treated with 2,4,5,2',4',5'-hexachlorobiphenyl co-treated with PCB 180] results in decreased expression of HOXD1 mRNA (PMID 25510870)
- [2,4,4'-trichlorobiphenyl co-treated with 2,5,2',5'-tetrachlorobiphenyl co-treated with 2,4,5,2',5'-pentachlorobiphenyl co-treated with 2,2',3',4,4',5-hexachlorobiphenyl co-treated with 2,4,5,2',4',5'-hexachlorobiphenyl co-treated with PCB 180] results in decreased expression of HPCAL4 mRNA (PMID 25510870)
- [2,4,4'-trichlorobiphenyl co-treated with 2,5,2',5'-tetrachlorobiphenyl co-treated with 2,4,5,2',5'-pentachlorobiphenyl co-treated with 2,2',3',4,4',5-hexachlorobiphenyl co-treated with 2,4,5,2',4',5'-hexachlorobiphenyl co-treated with PCB 180] results in decreased expression of HRH3 mRNA (PMID 25510870)
- [2,4,4'-trichlorobiphenyl co-treated with 2,5,2',5'-tetrachlorobiphenyl co-treated with 2,4,5,2',5'-pentachlorobiphenyl co-treated with 2,2',3',4,4',5-hexachlorobiphenyl co-treated with 2,4,5,2',4',5'-hexachlorobiphenyl co-treated with PCB 180] results in decreased expression of HS3ST1 mRNA (PMID 25510870)
- [2,4,4'-trichlorobiphenyl co-treated with 2,5,2',5'-tetrachlorobiphenyl co-treated with 2,4,5,2',5'-pentachlorobiphenyl co-treated with 2,2',3',4,4',5-hexachlorobiphenyl co-treated with 2,4,5,2',4',5'-hexachlorobiphenyl co-treated with PCB 180] results in decreased expression of HS3ST2 mRNA (PMID 25510870)
- [2,4,4'-trichlorobiphenyl co-treated with 2,5,2',5'-tetrachlorobiphenyl co-treated with 2,4,5,2',5'-pentachlorobiphenyl co-treated with 2,2',3',4,4',5-hexachlorobiphenyl co-treated with 2,4,5,2',4',5'-hexachlorobiphenyl co-treated with PCB 180] results in increased expression of HSD11B2 mRNA (PMID 25510870)
- [2,4,4'-trichlorobiphenyl co-treated with 2,5,2',5'-tetrachlorobiphenyl co-treated with 2,4,5,2',5'-pentachlorobiphenyl co-treated with 2,2',3',4,4',5-hexachlorobiphenyl co-treated with 2,4,5,2',4',5'-hexachlorobiphenyl co-treated with PCB 180] results in decreased expression of HSF3 mRNA (PMID 25510870)
- [2,4,4'-trichlorobiphenyl co-treated with 2,5,2',5'-tetrachlorobiphenyl co-treated with 2,4,5,2',5'-pentachlorobiphenyl co-treated with 2,2',3',4,4',5-hexachlorobiphenyl co-treated with 2,4,5,2',4',5'-hexachlorobiphenyl co-treated with PCB 180] results in decreased expression of HTR1B mRNA (PMID 25510870)
- [2,4,4'-trichlorobiphenyl co-treated with 2,5,2',5'-tetrachlorobiphenyl co-treated with 2,4,5,2',5'-pentachlorobiphenyl co-treated with 2,2',3',4,4',5-hexachlorobiphenyl co-treated with 2,4,5,2',4',5'-hexachlorobiphenyl co-treated with PCB 180] results in decreased expression of HTR2C mRNA (PMID 25510870)
- [2,4,4'-trichlorobiphenyl co-treated with 2,5,2',5'-tetrachlorobiphenyl co-treated with 2,4,5,2',5'-pentachlorobiphenyl co-treated with 2,2',3',4,4',5-hexachlorobiphenyl co-treated with 2,4,5,2',4',5'-hexachlorobiphenyl co-treated with PCB 180] results in decreased expression of HTR4 mRNA (PMID 25510870)
- [2,4,4'-trichlorobiphenyl co-treated with 2,5,2',5'-tetrachlorobiphenyl co-treated with 2,4,5,2',5'-pentachlorobiphenyl co-treated with 2,2',3',4,4',5-hexachlorobiphenyl co-treated with 2,4,5,2',4',5'-hexachlorobiphenyl co-treated with PCB 180] results in increased expression of HUNK mRNA (PMID 25510870)
- [2,4,4'-trichlorobiphenyl co-treated with 2,5,2',5'-tetrachlorobiphenyl co-treated with 2,4,5,2',5'-pentachlorobiphenyl co-treated with 2,2',3',4,4',5-hexachlorobiphenyl co-treated with 2,4,5,2',4',5'-hexachlorobiphenyl co-treated with PCB 180] results in decreased expression of IAPP mRNA (PMID 25510870)
- [2,4,4'-trichlorobiphenyl co-treated with 2,5,2',5'-tetrachlorobiphenyl co-treated with 2,4,5,2',5'-pentachlorobiphenyl co-treated with 2,2',3',4,4',5-hexachlorobiphenyl co-treated with 2,4,5,2',4',5'-hexachlorobiphenyl co-treated with PCB 180] results in decreased expression of ICE2 mRNA (PMID 25510870)
- [2,4,4'-trichlorobiphenyl co-treated with 2,5,2',5'-tetrachlorobiphenyl co-treated with 2,4,5,2',5'-pentachlorobiphenyl co-treated with 2,2',3',4,4',5-hexachlorobiphenyl co-treated with 2,4,5,2',4',5'-hexachlorobiphenyl co-treated with PCB 180] results in decreased expression of IFIH1 mRNA (PMID 25510870)
- [2,4,4'-trichlorobiphenyl co-treated with 2,5,2',5'-tetrachlorobiphenyl co-treated with 2,4,5,2',5'-pentachlorobiphenyl co-treated with 2,2',3',4,4',5-hexachlorobiphenyl co-treated with 2,4,5,2',4',5'-hexachlorobiphenyl co-treated with PCB 180] results in decreased expression of IFNA13 mRNA (PMID 25510870)
- [2,4,4'-trichlorobiphenyl co-treated with 2,5,2',5'-tetrachlorobiphenyl co-treated with 2,4,5,2',5'-pentachlorobiphenyl co-treated with 2,2',3',4,4',5-hexachlorobiphenyl co-treated with 2,4,5,2',4',5'-hexachlorobiphenyl co-treated with PCB 180] results in decreased expression of IFT88OS mRNA (PMID 25510870)
- [2,4,4'-trichlorobiphenyl co-treated with 2,5,2',5'-tetrachlorobiphenyl co-treated with 2,4,5,2',5'-pentachlorobiphenyl co-treated with 2,2',3',4,4',5-hexachlorobiphenyl co-treated with 2,4,5,2',4',5'-hexachlorobiphenyl co-treated with PCB 180] results in increased expression of IGF1OS mRNA (PMID 25510870)
- [2,4,4'-trichlorobiphenyl co-treated with 2,5,2',5'-tetrachlorobiphenyl co-treated with 2,4,5,2',5'-pentachlorobiphenyl co-treated with 2,2',3',4,4',5-hexachlorobiphenyl co-treated with 2,4,5,2',4',5'-hexachlorobiphenyl co-treated with PCB 180] results in increased expression of IGFBPL1 mRNA (PMID 25510870)
- [2,4,4'-trichlorobiphenyl co-treated with 2,5,2',5'-tetrachlorobiphenyl co-treated with 2,4,5,2',5'-pentachlorobiphenyl co-treated with 2,2',3',4,4',5-hexachlorobiphenyl co-treated with 2,4,5,2',4',5'-hexachlorobiphenyl co-treated with PCB 180] results in decreased expression of IGKV6-20 mRNA (PMID 25510870)
- [2,4,4'-trichlorobiphenyl co-treated with 2,5,2',5'-tetrachlorobiphenyl co-treated with 2,4,5,2',5'-pentachlorobiphenyl co-treated with 2,2',3',4,4',5-hexachlorobiphenyl co-treated with 2,4,5,2',4',5'-hexachlorobiphenyl co-treated with PCB 180] results in increased expression of IGSF10 mRNA (PMID 25510870)
- [2,4,4'-trichlorobiphenyl co-treated with 2,5,2',5'-tetrachlorobiphenyl co-treated with 2,4,5,2',5'-pentachlorobiphenyl co-treated with 2,2',3',4,4',5-hexachlorobiphenyl co-treated with 2,4,5,2',4',5'-hexachlorobiphenyl co-treated with PCB 180] results in increased expression of IGSF9 mRNA (PMID 25510870)
- [2,4,4'-trichlorobiphenyl co-treated with 2,5,2',5'-tetrachlorobiphenyl co-treated with 2,4,5,2',5'-pentachlorobiphenyl co-treated with 2,2',3',4,4',5-hexachlorobiphenyl co-treated with 2,4,5,2',4',5'-hexachlorobiphenyl co-treated with PCB 180] results in decreased expression of IGSF9B mRNA (PMID 25510870)
- [2,4,4'-trichlorobiphenyl co-treated with 2,5,2',5'-tetrachlorobiphenyl co-treated with 2,4,5,2',5'-pentachlorobiphenyl co-treated with 2,2',3',4,4',5-hexachlorobiphenyl co-treated with 2,4,5,2',4',5'-hexachlorobiphenyl co-treated with PCB 180] results in decreased expression of IL17D mRNA (PMID 25510870)
- [2,4,4'-trichlorobiphenyl co-treated with 2,5,2',5'-tetrachlorobiphenyl co-treated with 2,4,5,2',5'-pentachlorobiphenyl co-treated with 2,2',3',4,4',5-hexachlorobiphenyl co-treated with 2,4,5,2',4',5'-hexachlorobiphenyl co-treated with PCB 180] results in decreased expression of IL17RB mRNA (PMID 25510870)
- [2,4,4'-trichlorobiphenyl co-treated with 2,5,2',5'-tetrachlorobiphenyl co-treated with 2,4,5,2',5'-pentachlorobiphenyl co-treated with 2,2',3',4,4',5-hexachlorobiphenyl co-treated with 2,4,5,2',4',5'-hexachlorobiphenyl co-treated with PCB 180] results in decreased expression of IL1RAPL1 mRNA (PMID 25510870)
- [2,4,4'-trichlorobiphenyl co-treated with 2,5,2',5'-tetrachlorobiphenyl co-treated with 2,4,5,2',5'-pentachlorobiphenyl co-treated with 2,2',3',4,4',5-hexachlorobiphenyl co-treated with 2,4,5,2',4',5'-hexachlorobiphenyl co-treated with PCB 180] results in decreased expression of IL23A mRNA (PMID 25510870)
- [2,4,4'-trichlorobiphenyl co-treated with 2,5,2',5'-tetrachlorobiphenyl co-treated with 2,4,5,2',5'-pentachlorobiphenyl co-treated with 2,2',3',4,4',5-hexachlorobiphenyl co-treated with 2,4,5,2',4',5'-hexachlorobiphenyl co-treated with PCB 180] results in increased expression of IL2RA mRNA (PMID 25510870)
- [2,4,4'-trichlorobiphenyl co-treated with 2,5,2',5'-tetrachlorobiphenyl co-treated with 2,4,5,2',5'-pentachlorobiphenyl co-treated with 2,2',3',4,4',5-hexachlorobiphenyl co-treated with 2,4,5,2',4',5'-hexachlorobiphenyl co-treated with PCB 180] results in increased expression of IL2RB mRNA (PMID 25510870)
- [2,4,4'-trichlorobiphenyl co-treated with 2,5,2',5'-tetrachlorobiphenyl co-treated with 2,4,5,2',5'-pentachlorobiphenyl co-treated with 2,2',3',4,4',5-hexachlorobiphenyl co-treated with 2,4,5,2',4',5'-hexachlorobiphenyl co-treated with PCB 180] results in decreased expression of IL4RA mRNA (PMID 25510870)
- [2,4,4'-trichlorobiphenyl co-treated with 2,5,2',5'-tetrachlorobiphenyl co-treated with 2,4,5,2',5'-pentachlorobiphenyl co-treated with 2,2',3',4,4',5-hexachlorobiphenyl co-treated with 2,4,5,2',4',5'-hexachlorobiphenyl co-treated with PCB 180] results in decreased expression of IL7 mRNA (PMID 25510870)
- [2,4,4'-trichlorobiphenyl co-treated with 2,5,2',5'-tetrachlorobiphenyl co-treated with 2,4,5,2',5'-pentachlorobiphenyl co-treated with 2,2',3',4,4',5-hexachlorobiphenyl co-treated with 2,4,5,2',4',5'-hexachlorobiphenyl co-treated with PCB 180] results in decreased expression of ILRUN mRNA (PMID 25510870)
- [2,4,4'-trichlorobiphenyl co-treated with 2,5,2',5'-tetrachlorobiphenyl co-treated with 2,4,5,2',5'-pentachlorobiphenyl co-treated with 2,2',3',4,4',5-hexachlorobiphenyl co-treated with 2,4,5,2',4',5'-hexachlorobiphenyl co-treated with PCB 180] results in increased expression of INCENP mRNA (PMID 25510870)
- [2,4,4'-trichlorobiphenyl co-treated with 2,5,2',5'-tetrachlorobiphenyl co-treated with 2,4,5,2',5'-pentachlorobiphenyl co-treated with 2,2',3',4,4',5-hexachlorobiphenyl co-treated with 2,4,5,2',4',5'-hexachlorobiphenyl co-treated with PCB 180] results in increased expression of ING5 mRNA (PMID 25510870)
- [2,4,4'-trichlorobiphenyl co-treated with 2,5,2',5'-tetrachlorobiphenyl co-treated with 2,4,5,2',5'-pentachlorobiphenyl co-treated with 2,2',3',4,4',5-hexachlorobiphenyl co-treated with 2,4,5,2',4',5'-hexachlorobiphenyl co-treated with PCB 180] results in decreased expression of INHBE mRNA (PMID 25510870)
- [2,4,4'-trichlorobiphenyl co-treated with 2,5,2',5'-tetrachlorobiphenyl co-treated with 2,4,5,2',5'-pentachlorobiphenyl co-treated with 2,2',3',4,4',5-hexachlorobiphenyl co-treated with 2,4,5,2',4',5'-hexachlorobiphenyl co-treated with PCB 180] results in increased expression of INO80D mRNA (PMID 25510870)
- [2,4,4'-trichlorobiphenyl co-treated with 2,5,2',5'-tetrachlorobiphenyl co-treated with 2,4,5,2',5'-pentachlorobiphenyl co-treated with 2,2',3',4,4',5-hexachlorobiphenyl co-treated with 2,4,5,2',4',5'-hexachlorobiphenyl co-treated with PCB 180] results in decreased expression of INPP4A mRNA (PMID 25510870)
- [2,4,4'-trichlorobiphenyl co-treated with 2,5,2',5'-tetrachlorobiphenyl co-treated with 2,4,5,2',5'-pentachlorobiphenyl co-treated with 2,2',3',4,4',5-hexachlorobiphenyl co-treated with 2,4,5,2',4',5'-hexachlorobiphenyl co-treated with PCB 180] results in decreased expression of INPP5A mRNA (PMID 25510870)
- 2,2',3',4,4',5-hexachlorobiphenyl inhibits the reaction [[Dexamethasone co-treated with INS1 protein co-treated with 1-Methyl-3-isobutylxanthine] results in increased cleavage of PARP1 protein] (PMID 29704545)
- 2,2',3',4,4',5-hexachlorobiphenyl promotes the reaction [[Dexamethasone co-treated with INS1 protein co-treated with 1-Methyl-3-isobutylxanthine] results in increased expression of PPARG protein] (PMID 29704545)
- [2,4,4'-trichlorobiphenyl co-treated with 2,5,2',5'-tetrachlorobiphenyl co-treated with 2,4,5,2',5'-pentachlorobiphenyl co-treated with 2,2',3',4,4',5-hexachlorobiphenyl co-treated with 2,4,5,2',4',5'-hexachlorobiphenyl co-treated with PCB 180] results in increased expression of INSM1 mRNA (PMID 25510870)
- [2,4,4'-trichlorobiphenyl co-treated with 2,5,2',5'-tetrachlorobiphenyl co-treated with 2,4,5,2',5'-pentachlorobiphenyl co-treated with 2,2',3',4,4',5-hexachlorobiphenyl co-treated with 2,4,5,2',4',5'-hexachlorobiphenyl co-treated with PCB 180] results in increased expression of INSM2 mRNA (PMID 25510870)
- [2,4,4'-trichlorobiphenyl co-treated with 2,5,2',5'-tetrachlorobiphenyl co-treated with 2,4,5,2',5'-pentachlorobiphenyl co-treated with 2,2',3',4,4',5-hexachlorobiphenyl co-treated with 2,4,5,2',4',5'-hexachlorobiphenyl co-treated with PCB 180] results in increased expression of INTS11 mRNA (PMID 25510870)
- [2,4,4'-trichlorobiphenyl co-treated with 2,5,2',5'-tetrachlorobiphenyl co-treated with 2,4,5,2',5'-pentachlorobiphenyl co-treated with 2,2',3',4,4',5-hexachlorobiphenyl co-treated with 2,4,5,2',4',5'-hexachlorobiphenyl co-treated with PCB 180] results in increased expression of INTS7 mRNA (PMID 25510870)
- [2,4,4'-trichlorobiphenyl co-treated with 2,5,2',5'-tetrachlorobiphenyl co-treated with 2,4,5,2',5'-pentachlorobiphenyl co-treated with 2,2',3',4,4',5-hexachlorobiphenyl co-treated with 2,4,5,2',4',5'-hexachlorobiphenyl co-treated with PCB 180] results in increased expression of INTU mRNA (PMID 25510870)
- [2,4,4'-trichlorobiphenyl co-treated with 2,5,2',5'-tetrachlorobiphenyl co-treated with 2,4,5,2',5'-pentachlorobiphenyl co-treated with 2,2',3',4,4',5-hexachlorobiphenyl co-treated with 2,4,5,2',4',5'-hexachlorobiphenyl co-treated with PCB 180] results in decreased expression of IPCEF1 mRNA (PMID 25510870)
- [2,4,4'-trichlorobiphenyl co-treated with 2,5,2',5'-tetrachlorobiphenyl co-treated with 2,4,5,2',5'-pentachlorobiphenyl co-treated with 2,2',3',4,4',5-hexachlorobiphenyl co-treated with 2,4,5,2',4',5'-hexachlorobiphenyl co-treated with PCB 180] results in decreased expression of IPW mRNA (PMID 25510870)
